# PRMT3
Organism: Homo sapiens
Identifier: O60678
Protein name: Protein arginine N-methyltransferase 3

Regulation collected from pathway and interaction resources:
1. Binding partners, no direction known: RPS2 [HINT, HuRI, IntAct; PMID 18573314, 25737013, 33961781, 32296183]

Intercellular roles and location: intracellular, receptor